Curated chemical-gene interactions, Comparative Toxicogenomics Database
Organism: Danio rerio

The compound results in increased expression of mRNA:
- aifm1, casp8, casp9, pcna, tp53 (PMID 28716577)
- cdkn1a, dab2, epoa, serpine1, sqstm1 (PMID 34002392)
- cyp3a65 (PMID 28569378)
- neurog1 (PMID 22045596)
- nog3 (PMID 28215996)

The compound results in decreased expression of mRNA:
- arnt, hey1, ifrd1, nfixa, slc27a4 (PMID 34002392)
- gli2b, neurod1 (PMID 22045596)
- cyp19a1a (PMID 23696345)

The compound results in decreased phosphorylation of protein:
- mapk1, mapk3 (PMID 22027688)

The compound affects the expression of mRNA:
- nog3, shha (PMID 27359275)

The compound results in decreased activity of protein:
- casp9 (PMID 28716577)

Interactions in context:
- Acetylcarnitine affects the reaction [Cyclosporine affects the reaction [the compound results in increased expression of CYP3A65 mRNA]] (PMID 28569378)
- Acetylcarnitine inhibits the reaction [the compound results in increased expression of CYP3A65 mRNA] (PMID 28569378)
- Cyclosporine affects the reaction [the compound results in increased expression of CYP3A65 mRNA] (PMID 28569378)
- Carnitine inhibits the reaction [the compound results in decreased phosphorylation of MAPK1 protein] (PMID 22027688)
- Carnitine inhibits the reaction [the compound results in decreased phosphorylation of MAPK3 protein] (PMID 22027688)

Effects on cell and tissue processes:
- the compound results in decreased bone development, in Embryo, Nonmammalian, Bone and Bones (PMID 28215996)
- the compound results in decreased cartilage development, in Embryo, Nonmammalian, Cartilage (PMID 28215996)
- the compound affects cartilage morphogenesis, in Embryo, Nonmammalian, Skeleton (PMID 27359275)
- the compound results in decreased chemosensory behavior (PMID 29499247)
- the compound results in decreased cranial skeletal system development, in Embryo, Nonmammalian, Face, Bone and Bones (PMID 28215996)
- the compound results in decreased developmental growth involved in morphogenesis, in Embryo, Nonmammalian (PMID 28215996)
- Acetylcarnitine inhibits the reaction [[the compound co-treated with Verapamil] affects developmental process], in Embryo, Nonmammalian, Tail (PMID 27191126)
- Acetylcarnitine inhibits the reaction [[the compound co-treated with Verapamil] affects developmental process], in Embryo, Nonmammalian, Pericardium (PMID 27191126)
- the compound affects developmental process, in Embryo, Nonmammalian, Pericardial Fluid (PMID 27191126)
- [the compound co-treated with Verapamil] affects developmental process, in Embryo, Nonmammalian, Tail (PMID 27191126)
- [the compound co-treated with Verapamil] affects developmental process, in Embryo, Nonmammalian, Pericardium (PMID 27191126)
- Acetylcarnitine inhibits the reaction [[Cyclosporine co-treated with the compound] affects embryo development], in Body Regions (PMID 28569378)
- Acetylcarnitine inhibits the reaction [[Cyclosporine results in increased susceptibility to the compound] which affects embryo development], in Body Regions (PMID 28569378)
- Acetylcarnitine inhibits the reaction [the compound affects embryo development], in Body Regions (PMID 28569378)
- [Cyclosporine co-treated with the compound] affects embryo development, in Body Regions (PMID 28569378)
- [[Cyclosporine co-treated with the compound] affects embryo development] which affects post-embryonic animal organ development, in Body Regions (PMID 28569378)
- [Cyclosporine results in increased susceptibility to the compound] which affects embryo development, in Body Regions (PMID 28569378)
- [[Cyclosporine results in increased susceptibility to the compound] which affects embryo development] which affects post-embryonic animal organ development, in Body Regions (PMID 28569378)
- the compound affects embryo development, in Body Regions (PMID 28569378)
- the compound affects embryonic cranial skeleton morphogenesis, in Embryo, Nonmammalian, Skeleton (PMID 27359275)
- the compound results in decreased estrogen biosynthetic process, in Embryo, Nonmammalian (PMID 23696345)
- Acetylcarnitine inhibits the reaction [[Verapamil co-treated with the compound] affects multicellular organismal water homeostasis], in Embryo, Nonmammalian, Pericardial Fluid (PMID 27191126)
- the compound affects multicellular organismal water homeostasis, in Embryo, Nonmammalian, Pericardial Fluid (PMID 27191126)
- [Verapamil co-treated with the compound] affects multicellular organismal water homeostasis, in Embryo, Nonmammalian, Pericardial Fluid (PMID 27191126)
- the compound results in increased negative regulation of axon extension, in Motor Neurons (PMID 22045596)
- the compound results in decreased positive regulation of locomotion involved in locomotory behavior (PMID 29499247)
- the compound results in increased positive regulation of neuron death, in Motor Neurons (PMID 22045596)
- 8-(N,N-diethylamino)octyl-3,4,5-trimethoxybenzoate promotes the reaction [the compound affects regulation of heart rate], in Embryo, Nonmammalian (PMID 27191126)
- Acetylcarnitine inhibits the reaction [[8-(N,N-diethylamino)octyl-3,4,5-trimethoxybenzoate co-treated with Verapamil co-treated with the compound] affects regulation of heart rate], in Embryo, Nonmammalian (PMID 27191126)
- Acetylcarnitine inhibits the reaction [8-(N,N-diethylamino)octyl-3,4,5-trimethoxybenzoate promotes the reaction [the compound affects regulation of heart rate]], in Embryo, Nonmammalian (PMID 27191126)
- Acetylcarnitine inhibits the reaction [the compound affects regulation of heart rate], in Embryo, Nonmammalian (PMID 27191126)
- Acetylcarnitine inhibits the reaction [[Verapamil co-treated with the compound] affects regulation of heart rate], in Embryo, Nonmammalian (PMID 27191126)
- the compound affects regulation of heart rate, in Embryo, Nonmammalian (PMID 27191126)
- the compound affects regulation of heart rate, in Embryo, Nonmammalian, Heart (PMID 28215996)
- oligomycin A inhibits the reaction [Acetylcarnitine inhibits the reaction [the compound affects regulation of heart rate]], in Embryo, Nonmammalian (PMID 27191126)
- oligomycin A inhibits the reaction [Acetylcarnitine inhibits the reaction [[Verapamil co-treated with the compound] affects regulation of heart rate]], in Embryo, Nonmammalian (PMID 27191126)
- [Verapamil co-treated with the compound] affects regulation of heart rate, in Embryo, Nonmammalian (PMID 27191126)
- the compound results in decreased swimming behavior (PMID 28215996)
- the compound results in increased testosterone biosynthetic process, in Embryo, Nonmammalian (PMID 23696345)
- the compound results in increased thigmotaxis (PMID 28215996)

Compound: Ketamine (MeSH D007649)
